HOXA7: pathway-derived functional interactions
Reactome functional interaction network. Organism: Homo sapiens.

HOXA7 acts on [expression control] TGM1.
HOXA7 inhibits (-) [inhibition] CEBPA, ETS1, ETS2, FOS, JUN.
HOXA7 is acted on by [expression control] ATF3, MAX, SUZ12, USF1, USF2.
HOXA7 is inhibited by (-) [inhibition] SP1.